CADM2
Organism: Homo sapiens
Identifier: Q8N3J6
Protein name: Cell adhesion molecule 2

Regulation collected from pathway and interaction resources:
1. CADM3 (Cell adhesion molecule 3) acts on CADM2 [Cellinker; PMID 32589946]
2. CADM4 (Cell adhesion molecule 4) acts on CADM2 [Cellinker, Wojtowicz2020; PMID 31451613]
3. FOXP3 (Forkhead box protein P3) regulates transcription of CADM2 [HTRIdb; PMID 20554955]
4. hsa-miR-372-3p targets the mRNA of CADM2 [miRTarBase; PMID 31637209]

Intercellular roles and location: adhesion, cell adhesion, cell surface, plasma membrane, plasma membrane transmembrane, transmembrane, transmembrane predicted